CAAX-box protein maturation 1 (Mouse)
Organism: Mus musculus
Type: Gene Ontology causal activity model

Steps, upstream to downstream:
1. protein tyrosine kinase activity, enabled by Musk [direct assay: PMID 14622576]
   input: Fnta [PMID 14622576]
   directly positively regulates (+) step 2 (CAAX-protein geranylgeranyltransferase complex CAAX-protein geranylgeranyltransferase activity) [direct assay: PMID 14622576]
2. CAAX-protein geranylgeranyltransferase activity, enabled by CAAX-protein geranylgeranyltransferase complex (made of Fnta, Pggt1b) [mutant phenotype: PMID 29406266, PMID 33098528]
   geranylgeranyl diphosphate(3-) => S-geranylgeranyl-L-cysteine residue
   part of: CAAX-box protein maturation [PMID 14622576, PMID 21266780]
   provides input for step 3 (Rce1 endopeptidase activity)
3. endopeptidase activity, enabled by Rce1 [mutant phenotype: PMID 10085069]
   part of: CAAX-box protein maturation [PMID 10085069]
   provides input for step 4 (Icmt protein C-terminal S-isoprenylcysteine carboxyl O-methyltransferase activity)
4. protein C-terminal S-isoprenylcysteine carboxyl O-methyltransferase activity, enabled by Icmt [mutant phenotype: PMID 10747846]
   S-adenosyl-L-methionine zwitterion + S-[(2E,6E)-farnesyl]-L-cysteine residue => S-adenosyl-L-homocysteine zwitterion + S-[(2E,6E)-farnesyl]-L-cysteine methyl ester
   occurs in: endoplasmic reticulum membrane [PMID 19158273]
   part of: CAAX-box protein maturation [PMID 10747846]

Gene products: Fnta, Icmt, Musk, Pggt1b, Rce1